hydropyrene synthase
EC 4.2.3.201
Class: Lyases > Carbon-oxygen lyases > Acting on phosphates
Systematic name: geranylgeranyl-diphosphate diphosphate-lyase (cyclizing, hydropyrene-forming)
Also called: HpS

Reaction:
  geranylgeranyl diphosphate = hydropyrene + diphosphate

Reactions in KEGG:
  Geranylgeranyl diphosphate <=> Hydropyrene + Diphosphate (R12363)

Substrates:
  geranylgeranyl diphosphate

Products:
  hydropyrene; diphosphate

Comment:
  Isolated from the bacterium Streptomyces clavuligerus. The 1-proR hydrogen atom of geranylgeranyl diphosphate is lost in the reaction. The enzyme also produces hydropyrenol, isoelisabethatriene and traces of other diterpenoids. cf. EC 4.2.3.202, hydropyrenol synthase, and EC 4.2.3.203, isoelisabethatriene synthase.

Orthologs:
  hydropyrene/hydropyrenol/isoelisabethatriene synthase (hps, K23530)

History:
  EC 4.2.3.201 created 2019

References:
  Rinkel J et al. Mechanisms of the Diterpene Cyclases beta-Pinacene Synthase from Dictyostelium discoideum and Hydropyrene Synthase from Streptomyces clavuligerus. Chemistry 23:10501-10505 (2017) PMID:28696553
